# SMAD family
Organism: Homo sapiens
Source: HGNC, mainclass

Members (8):
- SMAD1, SMAD2, SMAD3, SMAD4, SMAD5, SMAD6, SMAD7, SMAD9